Reaction catalysed:
- D-glucose + ATP = D-glucose 6-phosphate + ADP + H(+)
Rhea reactions: D-glucose + ATP = D-glucose 6-phosphate + ADP + H(+) (RHEA:17825)
Cofactors recorded on its proteins: a divalent metal cation (3)
Pathways recorded on its proteins:
- Carbohydrate degradation; glycolysis; D-glyceraldehyde 3-phosphate and glycerone phosphate from D-glucose (5)
- Carbohydrate metabolism; hexose metabolism (3)
- Carbohydrate metabolism; mannose metabolism (1)

Swiss-Prot proteins (157 in 155 organisms):
- Aeropyrum pernix (strain ATCC 700893 / DSM 11879 / JCM 9820 / NBRC 100138 / K1): glk (Q9YA47)
- Agrobacterium fabrum (strain C58 / ATCC 33970) (Agrobacterium tumefaciens (strain C58)): glk (Q8UIV7)
- Aromatoleum aromaticum (strain DSM 19018 / LMG 30748 / EbN1) (Azoarcus sp. (strain EbN1)): glk (Q5P8D4)
- Aspergillus niger: glkA (Q92407)
- Bacillus subtilis (strain 168): glcK (P54495)
- Brucella abortus (strain 2308): glk (Q2YJN9)
- Brucella abortus (strain S19): glk (B2SC34)
- Brucella abortus biovar 1 (strain 9-941): glk (P0CB37)
- Brucella melitensis biotype 1 (strain ATCC 23456 / CCUG 17765 / NCTC 10094 / 16M): glk (Q8YDC6)
- Brucella suis biovar 1 (strain 1330): glk (Q8FV09)
- Burkholderia lata (strain ATCC 17760 / DSM 23089 / LMG 22485 / NCIMB 9086 / R18194 / 383): glk (Q39IQ1)
- Burkholderia mallei (strain ATCC 23344): glk (Q62HW8)
- Burkholderia orbicola (strain AU 1054): glk (Q1BYA7)
- Burkholderia pseudomallei (strain 1710b): glk (Q3JPP0)
- Burkholderia pseudomallei (strain K96243): glk (Q63RQ7)
- Burkholderia thailandensis (strain ATCC 700388 / DSM 13276 / CCUG 48851 / CIP 106301 / E264): glk (Q2SYA5)
- Campylobacter jejuni subsp. doylei (strain ATCC BAA-1458 / RM4099 / 269.97): glk (A7H492)
- Caulobacter sp. (strain K31): glk (B0T0C5)
- Caulobacter vibrioides (strain ATCC 19089 / CIP 103742 / CB 15) (Caulobacter crescentus): glk (Q9A6N3)
- Caulobacter vibrioides (strain NA1000 / CB15N) (Caulobacter crescentus): glk (B8GXA8)
- Chelativorans sp. (strain BNC1): glk (Q11CB2)
- Chromobacterium violaceum (strain ATCC 12472 / DSM 30191 / JCM 1249 / CCUG 213 / NBRC 12614 / NCIMB 9131 / NCTC 9757 / MK): glk (Q7P1R6)
- Chromohalobacter israelensis (strain ATCC BAA-138 / DSM 3043 / CIP 106854 / NCIMB 13768 / 1H11) (Chromohalobacter salexigens): glk (Q1QZ16)
- Citrobacter koseri (strain ATCC BAA-895 / CDC 4225-83 / SGSC4696): glk (A8ADK6)
- Colwellia psychrerythraea (strain 34H / ATCC BAA-681) (Vibrio psychroerythus): glk (Q47XU3)
- Cronobacter sakazakii (strain ATCC BAA-894) (Enterobacter sakazakii): glk (A7MP52)
- Cupriavidus metallidurans (strain ATCC 43123 / DSM 2839 / NBRC 102507 / CH34) (Ralstonia metallidurans): glk (Q1LB18)
- Cupriavidus pinatubonensis (strain JMP 134 / LMG 1197) (Cupriavidus necator (strain JMP 134)): glk (Q46QB2)
- Edwardsiella ictaluri (strain 93-146): glk (C5BCK8)
- Enterobacter sp. (strain 638): glk (A4WD05)
- Erwinia tasmaniensis (strain DSM 17950 / CFBP 7177 / CIP 109463 / NCPPB 4357 / Et1/99): glk (B2VE30)
- Escherichia coli (strain 55989 / EAEC): glk (B7LCE0)
- Escherichia coli (strain ATCC 8739 / DSM 1576 / NBRC 3972 / NCIMB 8545 / WDCM 00012 / Crooks): glk (B1IX74)
- Escherichia coli (strain K12 / DH10B): glk (B1X9R0)
- Escherichia coli (strain K12 / MC4100 / BW2952): glk (C4ZVS5)
- Escherichia coli (strain K12): glk (P0A6V8)
- Escherichia coli (strain SE11): glk (B6I6T9)
- Escherichia coli (strain SMS-3-5 / SECEC): glk (B1LMI6)
- Escherichia coli (strain UTI89 / UPEC): glk (Q1R8X8)
- Escherichia coli O127:H6 (strain E2348/69 / EPEC): glk (B7UG97)
- Escherichia coli O139:H28 (strain E24377A / ETEC): glk (A7ZPJ8)
- Escherichia coli O157:H7: glk (P0A6V9)
- Escherichia coli O157:H7 (strain EC4115 / EHEC): glk (B5YZU2)
- Escherichia coli O17:K52:H18 (strain UMN026 / ExPEC): glk (B7N5Y9)
- Escherichia coli O1:K1 / APEC: glk (A1ADR4)
- Escherichia coli O45:K1 (strain S88 / ExPEC): glk (B7MH48)
- Escherichia coli O6:H1 (strain CFT073 / ATCC 700928 / UPEC): glk (Q8FFD4)
- Escherichia coli O6:K15:H31 (strain 536 / UPEC): glk (Q0TF72)
- Escherichia coli O7:K1 (strain IAI39 / ExPEC): glk (B7NPS4)
- Escherichia coli O8 (strain IAI1): glk (B7M6Q8)
- Escherichia coli O81 (strain ED1a): glk (B7MY46)
- Escherichia coli O9:H4 (strain HS): glk (A8A2P2)
- Escherichia fergusonii (strain ATCC 35469 / DSM 13698 / CCUG 18766 / IAM 14443 / JCM 21226 / LMG 7866 / NBRC 102419 / NCTC 12128 / CDC 0568-73): glk (B7LL88)
- Gillisella ampelina (strain ATCC BAA-846 / DSM 112012 / S4) (Agrobacterium vitis): glk (B9JYQ5)
- Hahella chejuensis (strain KCTC 2396): glk (Q2SPT0)
- Halalkalibacterium halodurans (strain ATCC BAA-125 / DSM 18197 / FERM 7344 / JCM 9153 / C-125) (Bacillus halodurans): glcK (Q9KCZ4)
- Helicobacter acinonychis (strain Sheeba): glk (Q17YK6)
- Helicobacter pylori (strain ATCC 700392 / 26695) (Campylobacter pylori): glk (O25731)
- Helicobacter pylori (strain HPAG1): glk (Q1CSG4)
- Helicobacter pylori (strain J99 / ATCC 700824) (Campylobacter pylori J99): glk (Q9ZKB0)
- Helicobacter pylori (strain P12): glk (B6JMU2)
- Helicobacter pylori (strain Shi470): glk (B2UUK7)
- Klebsiella pneumoniae subsp. pneumoniae (strain ATCC 700721 / MGH 78578): glk (A6TC33)
- Klebsiella variicola (strain 342) (Klebsiella pneumoniae): glk (B5XVU8)
- Kluyveromyces lactis (strain ATCC 8585 / CBS 2359 / DSM 70799 / NBRC 1267 / NRRL Y-1140 / WM37) (Yeast) (Candida sphaerica): GLK1 (Q6CUZ3)
- Marinobacter nauticus (strain ATCC 700491 / DSM 11845 / VT8) (Marinobacter aquaeolei): glk (A1U1P2)
- Mesorhizobium japonicum (strain LMG 29417 / CECT 9101 / MAFF 303099) (Mesorhizobium loti (strain MAFF 303099)): glk (Q98DM2)
- Mycobacterium leprae (strain TN): ppgK (Q49988)
- Mycobacterium tuberculosis (strain ATCC 25177 / H37Ra): ppgK (A5U654)
- Mycobacterium tuberculosis (strain ATCC 25618 / H37Rv): ppgK (P9WIN1)
- Mycobacterium tuberculosis (strain CDC 1551 / Oshkosh): ppgK (P9WIN0)
- Neisseria gonorrhoeae (strain ATCC 700825 / FA 1090): glk (Q5F8Q0)
- Neisseria gonorrhoeae (strain NCCP11945): glk (B4RM12)
- Neisseria meningitidis serogroup A / serotype 4A (strain DSM 15465 / Z2491): glk (P64253)
- Neisseria meningitidis serogroup B (strain ATCC BAA-335 / MC58): glk (P64254)
- Neisseria meningitidis serogroup C (strain 053442): glk (A9M041)
- Neisseria meningitidis serogroup C / serotype 2a (strain ATCC 700532 / DSM 15464 / FAM18): glk (A1KUL0)
- Nitrobacter hamburgensis (strain DSM 10229 / NCIMB 13809 / X14): glk (Q1QFN5)
- Nostoc punctiforme (strain ATCC 29133 / PCC 73102): glk (B2J224)
- Nostoc sp. (strain PCC 7120 / SAG 25.82 / UTEX 2576): glk (P58616)
- Paraburkholderia xenovorans (strain LB400): glk (Q143F8)
- Paramagnetospirillum magneticum (strain ATCC 700264 / AMB-1) (Magnetospirillum magneticum): glk (Q2W5F9)
- Pectobacterium atrosepticum (strain SCRI 1043 / ATCC BAA-672) (Erwinia carotovora subsp. atroseptica): glk (Q6D7C4)
- Photorhabdus laumondii subsp. laumondii (strain DSM 15139 / CIP 105565 / TT01) (Photorhabdus luminescens subsp. laumondii): glk (Q7N6Y0)
- Pseudomonas aeruginosa (strain ATCC 15692 / DSM 22644 / CIP 104116 / JCM 14847 / LMG 12228 / 1C / PRS 101 / PAO1): glk (Q9HZ46)
- Pseudomonas aeruginosa (strain LESB58): glk (B7V9H3)
- Pseudomonas aeruginosa (strain UCBPP-PA14): glk (Q02PZ9)
- Pseudomonas paraeruginosa (strain DSM 24068 / PA7) (Pseudomonas aeruginosa (strain PA7)): glk (A6V2N1)
- Psychromonas ingrahamii (strain DSM 17664 / CCUG 51855 / 37): glk (A1SXA4)
- Pyrobaculum calidifontis (strain DSM 21063 / JCM 11548 / VA1): Pcal_1032 (A3MUZ0)
- Ralstonia nicotianae (strain ATCC BAA-1114 / GMI1000) (Ralstonia solanacearum): glk (P58617)
- Rhizobium etli (strain ATCC 51251 / DSM 11541 / JCM 21823 / NBRC 15573 / CFN 42): glk (Q2KDT9)
- Rhizobium etli (strain CIAT 652): glk (B3PXK6)
- Rhizobium johnstonii (strain DSM 114642 / LMG 32736 / 3841) (Rhizobium leguminosarum bv. viciae): glk (Q1MMY1)
- Rhizobium leguminosarum bv. trifolii (strain WSM2304): glk (B5ZWT5)
- Rhizobium meliloti (strain 1021) (Ensifer meliloti) (Sinorhizobium meliloti): glk (Q92T27)
- Rhizobium rhizogenes (strain K84 / ATCC BAA-868) (Agrobacterium radiobacter): glk (B9J6R6)
- Saccharomyces cerevisiae (strain ATCC 204508 / S288c) (Baker's yeast): EMI2 (Q04409), GLK1 (P17709)
- Saccharophagus degradans (strain 2-40 / ATCC 43961 / DSM 17024): glk (Q21LZ9)
- Salmonella agona (strain SL483): glk (B5F0D6)
- Salmonella arizonae (strain ATCC BAA-731 / CDC346-86 / RSK2980): glk (A9MIH3)
- Salmonella choleraesuis (strain SC-B67): glk (Q57LV0)
- Salmonella dublin (strain CT_02021853): glk (B5FQA0)
- Salmonella enteritidis PT4 (strain P125109): glk (B5R3T6)
- Salmonella gallinarum (strain 287/91 / NCTC 13346): glk (B5RCN1)
- Salmonella heidelberg (strain SL476): glk (B4TCD7)
- Salmonella newport (strain SL254): glk (B4SZS6)
- Salmonella paratyphi A (strain AKU_12601): glk (B5BB85)
- Salmonella paratyphi A (strain ATCC 9150 / SARB42): glk (Q5PNF2)
- Salmonella paratyphi B (strain ATCC BAA-1250 / SPB7): glk (A9N432)
- Salmonella paratyphi C (strain RKS4594): glk (C0PZD3)
- Salmonella schwarzengrund (strain CVM19633): glk (B4TQD8)
- Salmonella typhi: glk (P58618)
- Salmonella typhimurium (strain LT2 / SGSC1412 / ATCC 700720): glk (Q93IM5)
- Segatella bryantii (Prevotella bryantii): P82680
- Shigella boydii serotype 18 (strain CDC 3083-94 / BS512): glk (B2TWY5)
- Shigella boydii serotype 4 (strain Sb227): glk (Q31Y83)
- Shigella dysenteriae serotype 1 (strain Sd197): glk (Q32DF7)
- Shigella flexneri: glk (Q83K86)
- Shigella flexneri serotype 5b (strain 8401): glk (Q0T2B1)
- Shigella sonnei (strain Ss046): glk (Q3YZE4)
- Sinorhizobium fredii (strain NBRC 101917 / NGR234): glk (C3MBY4)
- Sinorhizobium medicae (strain WSM419) (Ensifer medicae): glk (A6UEW0)
- Staphylococcus xylosus: glkA (Q56198)
- Stenotrophomonas maltophilia (strain K279a): glk (B2FL80)
- Stenotrophomonas maltophilia (strain R551-3): glk (B4SRZ6)
- Streptomyces coelicolor (strain ATCC BAA-471 / A3(2) / M145): glkA (P0A4E1)
- Streptomyces lividans: glkA (P0A4E2)
- Synechocystis sp. (strain ATCC 27184 / PCC 6803 / Kazusa): glk (Q55855)
- Thermotoga maritima (strain ATCC 43589 / DSM 3109 / JCM 10099 / NBRC 100826 / MSB8): glk (Q9X1I0)
- Tolumonas auensis (strain DSM 9187 / NBRC 110442 / TA 4): glk (C4LCT4)
- Trichomonas vaginalis: GK1 (Q9GTW9), GK2 (Q9GTW8)
- Trichormus variabilis (strain ATCC 29413 / PCC 7937) (Anabaena variabilis): glk (Q3MEM9)
- Xanthomonas campestris pv. campestris (strain 8004): glk (Q4UV84)
- Xanthomonas campestris pv. campestris (strain ATCC 33913 / DSM 3586 / NCPPB 528 / LMG 568 / P 25): glk (Q8P8U7)
- Xanthomonas campestris pv. campestris (strain B100): glk (B0RSF9)
- Xanthomonas citri pv. citri (strain 306): glk (Q8PKU2)
- Xanthomonas euvesicatoria pv. vesicatoria (strain 85-10) (Xanthomonas campestris pv. vesicatoria): glk (Q3BTE6)
- Xanthomonas oryzae pv. oryzae (strain KACC10331 / KXO85): glk (Q5H0F2)
- Xanthomonas oryzae pv. oryzae (strain MAFF 311018): glk (Q2P3D0)
- Xylella fastidiosa (strain 9a5c): glk (Q9PEG4)
- Xylella fastidiosa (strain M12): glk (B0U1J8)
- Xylella fastidiosa (strain M23): glk (B2I7Q9)
- Xylella fastidiosa (strain Temecula1 / ATCC 700964): glk (Q87EG6)
- Yersinia enterocolitica serotype O:8 / biotype 1B (strain NCTC 13174 / 8081): glk (A1JLD7)
- Yersinia pestis: glk (P58619)
- Yersinia pestis (strain Pestoides F): glk (A4TMF1)
- Yersinia pestis bv. Antiqua (strain Angola): glk (A9QZG0)
- Yersinia pestis bv. Antiqua (strain Antiqua): glk (Q1C5Z1)
- Yersinia pestis bv. Antiqua (strain Nepal516): glk (Q1CJU5)
- Yersinia pseudotuberculosis serotype I (strain IP32953): glk (Q668N7)
- Yersinia pseudotuberculosis serotype IB (strain PB1/+): glk (B2K906)
- Yersinia pseudotuberculosis serotype O:1b (strain IP 31758): glk (A7FGD3)
- Yersinia pseudotuberculosis serotype O:3 (strain YPIII): glk (B1JG01)
- Zymomonas mobilis subsp. mobilis (strain ATCC 31821 / ZM4 / CP4): glk (P21908)

This is EC 2.7.1.2, glucokinase.
Other names: glucose kinase
Class: Transferases (EC 2.-.-.-) > Transferring phosphorus-containing groups (EC 2.7.-.-) > Phosphotransferases with an alcohol group as acceptor (EC 2.7.1.-)
Comments:
- A group of enzymes found in invertebrates and microorganisms highly specific for glucose.
